A biochemical reaction

Equation
GDP-D-mannose + Triacylated phosphatidyl-myo-inositol monomannoside <=> GDP + Triacylated phosphatidyl-myo-inositol dimannoside

Pathways
Lipoarabinomannan (LAM) biosynthesis (map00571)
Metabolic pathways (map01100)

The reaction described above: GDP-D-mannose:triacylated-phosphatidyl-myo-inositol-monomannoside 6-alpha-D-mannosyltransferase
KEGG reaction R12041

Enzymes
phosphatidyl-myo-inositol dimannoside synthase (EC 2.4.1.346)

Orthologs
phosphatidyl-myo-inositol dimannoside synthase (pimB, K13668)

Comment
Same as: R11704
